TMPRSS15 (Homo sapiens): relations recorded in Comparative Toxicogenomics Database

TMPRSS15 is affected by 2,2',4,4'-Tetrabromodiphenyl ether [PMID 19095052]; S-(1,2-dichlorovinyl)-L-cysteine [PMID 35811015]; biotin [PMID 15219929]; crocidolite asbestos [PMID 24160326]; diallyl disulfide [PMID 36758788]; lipopolysaccharide [PMID 35811015]; nickel sulfate [PMID 22714537]; silicon dioxide [PMID 25895662]; sodium arsenite [PMID 17879257, 29301061]; temozolomide [PMID 31758290].